Sit1 (MGI:MGI:1889342)
Organism: Mus musculus
Type: Gene Ontology causal activity model

Other statements:
- Sit1 (located in plasma membrane) [sequence orthology: GO_REF:0000008]